PathWhiz transport with no transporter recorded (Rattus norvegicus)

PE(20:1(11Z)/22:0): Mitochondrial Inner Membrane => Mitochondrial membrane
PE(20:1(11Z)/22:0): Endoplasmic Reticulum Membrane => Mitochondrial membrane
PC(20:1(11Z)/22:0): Endoplasmic Reticulum Membrane <=> Mitochondrial membrane
PE(20:1(11Z)/22:1(13Z)): Mitochondrial Inner Membrane => Mitochondrial membrane
PE(20:1(11Z)/22:1(13Z)): Endoplasmic Reticulum Membrane => Mitochondrial membrane
PC(20:1(11Z)/22:1(13Z)): Endoplasmic Reticulum Membrane <=> Mitochondrial membrane
PE(20:1(11Z)/22:2(13Z,16Z)): Mitochondrial Inner Membrane => Mitochondrial membrane
PE(20:1(11Z)/22:2(13Z,16Z)): Endoplasmic Reticulum Membrane => Mitochondrial membrane
PC(20:1(11Z)/22:2(13Z,16Z)): Endoplasmic Reticulum Membrane <=> Mitochondrial membrane
PE(20:1(11Z)/22:4(7Z,10Z,13Z,16Z)): Mitochondrial Inner Membrane => Mitochondrial membrane
PE(20:1(11Z)/22:4(7Z,10Z,13Z,16Z)): Endoplasmic Reticulum Membrane => Mitochondrial membrane
PC(20:1(11Z)/22:4(7Z,10Z,13Z,16Z)): Endoplasmic Reticulum Membrane <=> Mitochondrial membrane
PE(20:1(11Z)/22:5(4Z,7Z,10Z,13Z,16Z)): Mitochondrial Inner Membrane => Mitochondrial membrane
PE(20:1(11Z)/22:5(4Z,7Z,10Z,13Z,16Z)): Endoplasmic Reticulum Membrane => Mitochondrial membrane
PC(20:1(11Z)/22:5(4Z,7Z,10Z,13Z,16Z)): Endoplasmic Reticulum Membrane <=> Mitochondrial membrane
PE(20:1(11Z)/22:5(7Z,10Z,13Z,16Z,19Z)): Mitochondrial Inner Membrane => Mitochondrial membrane
PE(20:1(11Z)/22:5(7Z,10Z,13Z,16Z,19Z)): Endoplasmic Reticulum Membrane => Mitochondrial membrane
PC(20:1(11Z)/22:5(7Z,10Z,13Z,16Z,19Z)): Endoplasmic Reticulum Membrane <=> Mitochondrial membrane
PE(20:1(11Z)/22:6(4Z,7Z,10Z,13Z,16Z,19Z)): Mitochondrial Inner Membrane => Mitochondrial membrane
PE(20:1(11Z)/22:6(4Z,7Z,10Z,13Z,16Z,19Z)): Endoplasmic Reticulum Membrane => Mitochondrial membrane
PC(20:1(11Z)/22:6(4Z,7Z,10Z,13Z,16Z,19Z)): Endoplasmic Reticulum Membrane <=> Mitochondrial membrane
PE(20:1(11Z)/24:0): Mitochondrial Inner Membrane => Mitochondrial membrane
PE(20:1(11Z)/24:0): Endoplasmic Reticulum Membrane => Mitochondrial membrane
PC(20:1(11Z)/24:0): Endoplasmic Reticulum Membrane <=> Mitochondrial membrane
PE(20:1(11Z)/24:1(15Z)): Mitochondrial Inner Membrane => Mitochondrial membrane
PE(20:1(11Z)/24:1(15Z)): Endoplasmic Reticulum Membrane => Mitochondrial membrane
PC(20:1(11Z)/24:1(15Z)): Endoplasmic Reticulum Membrane <=> Mitochondrial membrane
PE(20:2(11Z,14Z)/20:2(11Z,14Z)): Mitochondrial Inner Membrane => Mitochondrial membrane
PE(20:2(11Z,14Z)/20:2(11Z,14Z)): Endoplasmic Reticulum Membrane => Mitochondrial membrane
PC(20:2(11Z,14Z)/20:2(11Z,14Z)): Endoplasmic Reticulum Membrane <=> Mitochondrial membrane
PE(20:2(11Z,14Z)/20:3(5Z,8Z,11Z)): Mitochondrial Inner Membrane => Mitochondrial membrane
PE(20:2(11Z,14Z)/20:3(5Z,8Z,11Z)): Endoplasmic Reticulum Membrane => Mitochondrial membrane
PC(20:2(11Z,14Z)/20:3(5Z,8Z,11Z)): Endoplasmic Reticulum Membrane <=> Mitochondrial membrane
PE(20:2(11Z,14Z)/20:3(8Z,11Z,14Z)): Mitochondrial Inner Membrane => Mitochondrial membrane
PE(20:2(11Z,14Z)/20:3(8Z,11Z,14Z)): Endoplasmic Reticulum Membrane => Mitochondrial membrane
PC(20:2(11Z,14Z)/20:3(8Z,11Z,14Z)): Endoplasmic Reticulum Membrane <=> Mitochondrial membrane
PE(20:2(11Z,14Z)/20:4(5Z,8Z,11Z,14Z)): Mitochondrial Inner Membrane => Mitochondrial membrane
PE(20:2(11Z,14Z)/20:4(5Z,8Z,11Z,14Z)): Endoplasmic Reticulum Membrane => Mitochondrial membrane
PC(20:2(11Z,14Z)/20:4(5Z,8Z,11Z,14Z)): Endoplasmic Reticulum Membrane <=> Mitochondrial membrane
PE(20:2(11Z,14Z)/20:4(8Z,11Z,14Z,17Z)): Mitochondrial Inner Membrane => Mitochondrial membrane
PE(20:2(11Z,14Z)/20:4(8Z,11Z,14Z,17Z)): Endoplasmic Reticulum Membrane => Mitochondrial membrane
PC(20:2(11Z,14Z)/20:4(8Z,11Z,14Z,17Z)): Endoplasmic Reticulum Membrane <=> Mitochondrial membrane
PE(20:2(11Z,14Z)/20:5(5Z,8Z,11Z,14Z,17Z)): Mitochondrial Inner Membrane => Mitochondrial membrane
PE(20:2(11Z,14Z)/20:5(5Z,8Z,11Z,14Z,17Z)): Endoplasmic Reticulum Membrane => Mitochondrial membrane
PC(20:2(11Z,14Z)/20:5(5Z,8Z,11Z,14Z,17Z)): Endoplasmic Reticulum Membrane <=> Mitochondrial membrane
PE(20:2(11Z,14Z)/22:0): Mitochondrial Inner Membrane => Mitochondrial membrane
PE(20:2(11Z,14Z)/22:0): Endoplasmic Reticulum Membrane => Mitochondrial membrane
PC(20:2(11Z,14Z)/22:0): Endoplasmic Reticulum Membrane <=> Mitochondrial membrane
PE(20:2(11Z,14Z)/22:1(13Z)): Mitochondrial Inner Membrane => Mitochondrial membrane
PE(20:2(11Z,14Z)/22:1(13Z)): Endoplasmic Reticulum Membrane => Mitochondrial membrane
PC(20:2(11Z,14Z)/22:1(13Z)): Endoplasmic Reticulum Membrane <=> Mitochondrial membrane
PE(20:2(11Z,14Z)/22:2(13Z,16Z)): Mitochondrial Inner Membrane => Mitochondrial membrane
PE(20:2(11Z,14Z)/22:2(13Z,16Z)): Endoplasmic Reticulum Membrane => Mitochondrial membrane
PC(20:2(11Z,14Z)/22:2(13Z,16Z)): Endoplasmic Reticulum Membrane <=> Mitochondrial membrane
PE(20:2(11Z,14Z)/22:4(7Z,10Z,13Z,16Z)): Mitochondrial Inner Membrane => Mitochondrial membrane
PE(20:2(11Z,14Z)/22:4(7Z,10Z,13Z,16Z)): Endoplasmic Reticulum Membrane => Mitochondrial membrane
PC(20:2(11Z,14Z)/22:4(7Z,10Z,13Z,16Z)): Endoplasmic Reticulum Membrane <=> Mitochondrial membrane
PE(20:2(11Z,14Z)/22:5(4Z,7Z,10Z,13Z,16Z)): Mitochondrial Inner Membrane => Mitochondrial membrane
PE(20:2(11Z,14Z)/22:5(4Z,7Z,10Z,13Z,16Z)): Endoplasmic Reticulum Membrane => Mitochondrial membrane
PC(20:2(11Z,14Z)/22:5(4Z,7Z,10Z,13Z,16Z)): Endoplasmic Reticulum Membrane <=> Mitochondrial membrane
PE(20:2(11Z,14Z)/22:5(7Z,10Z,13Z,16Z,19Z)): Mitochondrial Inner Membrane => Mitochondrial membrane
PE(20:2(11Z,14Z)/22:5(7Z,10Z,13Z,16Z,19Z)): Endoplasmic Reticulum Membrane => Mitochondrial membrane
PC(20:2(11Z,14Z)/22:5(7Z,10Z,13Z,16Z,19Z)): Endoplasmic Reticulum Membrane <=> Mitochondrial membrane
PE(20:2(11Z,14Z)/22:6(4Z,7Z,10Z,13Z,16Z,19Z)): Mitochondrial Inner Membrane => Mitochondrial membrane
PE(20:2(11Z,14Z)/22:6(4Z,7Z,10Z,13Z,16Z,19Z)): Endoplasmic Reticulum Membrane => Mitochondrial membrane
PC(20:2(11Z,14Z)/22:6(4Z,7Z,10Z,13Z,16Z,19Z)): Endoplasmic Reticulum Membrane <=> Mitochondrial membrane
PE(20:2(11Z,14Z)/24:0): Mitochondrial Inner Membrane => Mitochondrial membrane
PE(20:2(11Z,14Z)/24:0): Endoplasmic Reticulum Membrane => Mitochondrial membrane
PC(20:2(11Z,14Z)/24:0): Endoplasmic Reticulum Membrane <=> Mitochondrial membrane
PE(20:2(11Z,14Z)/24:1(15Z)): Mitochondrial Inner Membrane => Mitochondrial membrane
PE(20:2(11Z,14Z)/24:1(15Z)): Endoplasmic Reticulum Membrane => Mitochondrial membrane
PC(20:2(11Z,14Z)/24:1(15Z)): Endoplasmic Reticulum Membrane <=> Mitochondrial membrane
PE(20:3(5Z,8Z,11Z)/20:3(5Z,8Z,11Z)): Mitochondrial Inner Membrane => Mitochondrial membrane
PE(20:3(5Z,8Z,11Z)/20:3(5Z,8Z,11Z)): Endoplasmic Reticulum Membrane => Mitochondrial membrane
PC(20:3(5Z,8Z,11Z)/20:3(5Z,8Z,11Z)): Endoplasmic Reticulum Membrane <=> Mitochondrial membrane
PE(20:3(5Z,8Z,11Z)/20:3(8Z,11Z,14Z)): Mitochondrial Inner Membrane => Mitochondrial membrane
PE(20:3(5Z,8Z,11Z)/20:3(8Z,11Z,14Z)): Endoplasmic Reticulum Membrane => Mitochondrial membrane
PC(20:3(5Z,8Z,11Z)/20:3(8Z,11Z,14Z)): Endoplasmic Reticulum Membrane <=> Mitochondrial membrane
PE(20:3(5Z,8Z,11Z)/20:4(5Z,8Z,11Z,14Z)): Mitochondrial Inner Membrane => Mitochondrial membrane
PE(20:3(5Z,8Z,11Z)/20:4(5Z,8Z,11Z,14Z)): Endoplasmic Reticulum Membrane => Mitochondrial membrane
PC(20:3(5Z,8Z,11Z)/20:4(5Z,8Z,11Z,14Z)): Endoplasmic Reticulum Membrane <=> Mitochondrial membrane
PE(20:3(5Z,8Z,11Z)/20:4(8Z,11Z,14Z,17Z)): Mitochondrial Inner Membrane => Mitochondrial membrane
PE(20:3(5Z,8Z,11Z)/20:4(8Z,11Z,14Z,17Z)): Endoplasmic Reticulum Membrane => Mitochondrial membrane
PC(20:3(5Z,8Z,11Z)/20:4(8Z,11Z,14Z,17Z)): Endoplasmic Reticulum Membrane <=> Mitochondrial membrane
PE(20:3(5Z,8Z,11Z)/20:5(5Z,8Z,11Z,14Z,17Z)): Mitochondrial Inner Membrane => Mitochondrial membrane
PE(20:3(5Z,8Z,11Z)/20:5(5Z,8Z,11Z,14Z,17Z)): Endoplasmic Reticulum Membrane => Mitochondrial membrane
PC(20:3(5Z,8Z,11Z)/20:5(5Z,8Z,11Z,14Z,17Z)): Endoplasmic Reticulum Membrane <=> Mitochondrial membrane
PE(20:3(5Z,8Z,11Z)/22:0): Mitochondrial Inner Membrane => Mitochondrial membrane
PE(20:3(5Z,8Z,11Z)/22:0): Endoplasmic Reticulum Membrane => Mitochondrial membrane
PC(20:3(5Z,8Z,11Z)/22:0): Endoplasmic Reticulum Membrane <=> Mitochondrial membrane
PE(20:3(5Z,8Z,11Z)/22:1(13Z)): Mitochondrial Inner Membrane => Mitochondrial membrane
PE(20:3(5Z,8Z,11Z)/22:1(13Z)): Endoplasmic Reticulum Membrane => Mitochondrial membrane
PC(20:3(5Z,8Z,11Z)/22:1(13Z)): Endoplasmic Reticulum Membrane <=> Mitochondrial membrane
PE(20:3(5Z,8Z,11Z)/22:2(13Z,16Z)): Mitochondrial Inner Membrane => Mitochondrial membrane
PE(20:3(5Z,8Z,11Z)/22:2(13Z,16Z)): Endoplasmic Reticulum Membrane => Mitochondrial membrane
PC(20:3(5Z,8Z,11Z)/22:2(13Z,16Z)): Endoplasmic Reticulum Membrane <=> Mitochondrial membrane
PE(20:3(5Z,8Z,11Z)/22:4(7Z,10Z,13Z,16Z)): Mitochondrial Inner Membrane => Mitochondrial membrane